MNXR193185: reaction in the MetaNetX namespace

Reaction: ibotenate = CO2 + muscimol
Mass and charge balanced.
Compounds:
- ibotenate (MNXM1132360; metacycM:CPD-23410), C5H6N2O4, charge 0, SMILES [NH3+][C@H](C(=O)[O-])C1=CC(O)=NO1
- CO2 (MNXM13; chebi:16526), CO2, charge 0, SMILES O=C=O
- muscimol (MNXM62670; chebi:7035), C4H6N2O2, charge 0, SMILES NCC1=CC(=O)NO1
EC numbers: 4.1.1

The same reaction in each source database:
- MetaCyc RXN-21515: ibotenate + H+ => muscimol + CO2
